Reaction: GTP 8,9-hydrolase (phosphate-forming)
KEGG reaction R07306

Equation:
GTP + 3 H2O <=> 2-Amino-5-formylamino-6-(5-phospho-D-ribosylamino)pyrimidin-4(3H)-one + 2 Orthophosphate

Compounds:
H2O (C00001, H2O)
Orthophosphate (C00009, H3PO4)
GTP (C00044, C10H16N5O14P3)
2-Amino-5-formylamino-6-(5-phospho-D-ribosylamino)pyrimidin-4(3H)-one (C15563, C10H16N5O9P)

Substrate-product pairs:
GTP / 2-Amino-5-formylamino-6-(5-phospho-D-ribosylamino)pyrimidin-4(3H)-one (RC01790)

Pathways:
Riboflavin metabolism (map00740)
Metabolic pathways (map01100)

Enzymes:
GTP cyclohydrolase IIa (EC 3.5.4.29)

Orthologs:
GTP cyclohydrolase IIa (gch3, K08096)

Cross-references:
RHEA: 22471
